Text mining of the figure suggests these Caenorhabditis elegans genes: mab-20, efn-4, plx-2

Caption: Model for function of PLX-2 and EFN-4 in MAB-20 signaling. (A) In early embryonic movements of ventral neuroblasts, MAB-20 and EFN-4 may act in a common pathway that could promote adhesion between neighboring neuroblasts or between neuroblasts and unknown substrate cells. (B) In later embryonic development, MAB-20 prevents ectopic cell contacts between epidermal cells; EFN-4 and PLX-2 have redundant functions in this process. EFN-4 may also play an antagonistic role as the frequency of late embryonic arrest is reduced in mab-20 efn-4 double mutants relative to mab-20 single mutants. (C) In postembryonic development of male tail rays, MAB-20 and EFN-4 play nonredundant roles in preventing inappropriate adhesion of ray cells; PLX-2 plays a cryptic role that is revealed only in mab-20 hypomorphic backgrounds.
Paper: The Plexin PLX-2 and the Ephrin EFN-4 Have Distinct Roles in MAB-20/Semaphorin 2A Signaling in Caenorhabditis elegans Morphogenesis. Fumi Nakao, et al. Genetics. 2007 Jul;176(3):1591-1607. PMC1931547, F8
Pathway figure: F igure  8.—
